Mcpt4 (MGI:MGI:96940)
GO-CAM causal activity model. Organism: Mus musculus.

Annotated activities:
- Mcpt4 acts causally upstream of or within regulation of angiotensin levels in blood [genetic interaction: PMID 15173164]
- Mcpt4 has peptidase activity; occurs in mast cell [direct assay: PMID 23624557]
Other statements:
- Mcpt4 (located in intracellular anatomical structure (part of mast cell; part of uterus)) [direct assay: PMID 9360993]